# toll-like receptor 13
KEGG ortholog K18808
Symbol: TLR13

Functional classification
- KEGG Orthology (KO) > Brite Hierarchies > Protein families: signaling and cellular processes > Pattern recognition receptors
- Pattern recognition receptors > Membrane-bound pattern recognition receptors > Toll-like receptors

Genes in model organisms
- Mus musculus (house mouse): Tlr13
- Rattus norvegicus (rat): Tlr13
- Danio rerio (zebrafish): tlr21, tlr22

References
- Shi Z et al. Transcriptional regulation of the novel Toll-like receptor Tlr13. J Biol Chem 284:20540-7 (2009) doi:10.1074/jbc.M109.022541
